Reaction: alpha-D-glucose + ADP = alpha-D-glucose 6-phosphate + H(+) + AMP
Mass and charge balanced.
Compounds:
- alpha-D-glucose (MNXM1105027; chebi:17925), C6H12O6, charge 0, SMILES OC[C@H]1O[C@H](O)[C@H](O)[C@@H](O)[C@@H]1O
- ADP (MNXM40333; chebi:456216), C10H12N5O10P2, charge -3, SMILES NC1=NC=NC2=C1N=CN2[C@@H]1O[C@H](COP(=O)([O-])OP(=O)([O-])[O-])[C@@H](O)[C@H]1O
- alpha-D-glucose 6-phosphate (MNXM1105855; chebi:58225), C6H11O9P, charge -2, SMILES O=P([O-])([O-])OC[C@H]1O[C@H](O)[C@H](O)[C@@H](O)[C@@H]1O
- H(+) (MNXM1; mnx:PROTON), H, charge 1, SMILES [H+]
- AMP (MNXM728294; chebi:456215), C10H12N5O7P, charge -2, SMILES NC1=NC=NC2=C1N=CN2[C@@H]1O[C@H](COP(=O)([O-])[O-])[C@@H](O)[C@H]1O

The same reaction in each source database:
- KEGG: alpha-D-Glucose + ADP <=> alpha-D-Glucose 6-phosphate + AMP
- ModelSEED: ADP + alpha-D-Glucose = AMP + 2 H+ + alpha-D-Glucose 6-phosphate

Names: ADP:D-glucose 6-phosphotransferase; R09085; ADP-specific glucose/glucosamine kinase
EC numbers: 2.7.1.147 (ADP-specific glucose/glucosamine kinase)
Source identifiers: KEGG R09085, ModelSEED rxn15953
MetaNetX MNXR191951
